Relations of Homo sapiens DLG3 in Comparative Toxicogenomics Database, through Pathway Commons
Gene-to-gene relations here were derived automatically, often by joining two papers through a shared chemical. They need not mean that one gene acts on the other.

DLG3 has its expression controlled by NOG [PMID 27188386].
DLG3 is affected by 17beta-estradiol [PMID 31614463]; Aflatoxin B2 alpha [PMID 30157460]; Arsenic [PMID 25304211]; CGP 52608 [PMID 28238834]; Lactic Acid [PMID 30851411]; Licochalcone B [PMID 33647349]; N(alpha)-methyl-L-tryptophan [PMID 31054353]; S-(1,2-dichlorovinyl)-L-cysteine [PMID 35811015]; all-trans-retinoic acid [PMID 17045167, 23724009]; benzo[a]pyrene [PMID 26238291, 27901495]; dorsomorphin [PMID 27188386]; entinostat [PMID 27188386]; ivermectin [PMID 32959892]; lipopolysaccharide [PMID 35811015]; melphalan [PMID 22363485]; perfluorononanoic acid [PMID 32588087]; silicon dioxide [PMID 25895662]; sulforaphane [PMID 31838189]; tert-butyl hydroperoxide [PMID 15336504]; trichostatin A [PMID 24935251, 26272509, 27188386]; urethane [PMID 28818685]; valproic acid [PMID 23179753, 25979313, 26272509, 27188386, 28001369, 29154799].
DLG3 is in a complex with RORA.